MNXR111583: R08000

Reaction: garbanzol (MNXM1368659) = 5-Deoxyleucopelargonidin (MNXM6919)
Not balanced or not checked.
Compounds:
- garbanzol (MNXM1368659; chebi:27587), C15H12O5, charge 0, SMILES O=C1C2=CC=C(O)C=C2O[C@H](C2=CC=C(O)C=C2)[C@H]1O
- 5-Deoxyleucopelargonidin (MNXM6919; chebi:80488), C15H14O5, charge 0, SMILES OC1=CC=C([C@H]2OC3=CC(O)=CC=C3[C@H](O)[C@@H]2O)C=C1

The same reaction in each source database:
- KEGG R08000: 5-Deoxyleucopelargonidin <=> Garbanzol
- ModelSEED rxn07790 (R08000): 5-Deoxyleucopelargonidin = 2 H+ + Garbanzol
